DNA-directed RNA polymerase IV subunit 1
KEGG ortholog K16250
Symbol: NRPD1
EC: 2.7.7.6

[Pathways]
- RNA polymerase (map03020)

[Functional classification]
- KEGG Orthology (KO) > Brite Hierarchies > Protein families: genetic information processing > Transcription machinery
- Enzymes > 2. Transferases > 2.7  Transferring phosphorus-containing groups > 2.7.7  Nucleotidyltransferases > 2.7.7.6  DNA-directed RNA polymerase
- Transcription machinery > Eukaryotic type > RNA polymerase II system > RNA polymerase II > Pol IV and V specific subunits
- RNA polymerases [br01611.html] > RNA polymerases in prokaryotes and eukaryotes

[Genes in model organisms]
- Arabidopsis thaliana (thale cress): NRPD1A
- Oryza sativa japonica (Japanese rice): 4336722, 4347810

[Cross-references]
- GO: 0003899

[References]
- Ream TS et al. Subunit compositions of the RNA-silencing enzymes Pol IV and Pol V reveal their origins as specialized forms of RNA polymerase II. Mol Cell 33:192-203 (2009) doi:10.1016/j.molcel.2008.12.015
